C1y-C8y:*-*:C1y+C5x+O1a-C8y+C8y+O1a; C1y-C8y:*-*:C1y+C8y+O2x-C8y+C8y+O2x
KEGG reaction class RC00657 (atom-type changes at the reaction centre, the different atoms and the matched atoms)

Substrate-product pairs
Quercetin / Taxifolin
Dihydrokaempferol / Kaempferol
Flavonol / Dihydroflavonol
Dihydromyricetin / Myricetin
Pinobanksin / Galangin

Reactions
Taxifolin + 2-Oxoglutarate + Oxygen <=> Quercetin + Succinate + CO2 + H2O (R02160)
Dihydrokaempferol + 2-Oxoglutarate + Oxygen <=> Kaempferol + Succinate + CO2 + H2O (R03126)
Dihydromyricetin + 2-Oxoglutarate + Oxygen <=> Myricetin + Succinate + CO2 + H2O (R06539)
Dihydroflavonol + 2-Oxoglutarate + Oxygen <=> Flavonol + Succinate + CO2 + H2O (R07368)
Pinobanksin + 2-Oxoglutarate + Oxygen <=> Galangin + Succinate + CO2 + H2O (R08082)
Quercetin <=> Taxifolin (R13067)
Kaempferol <=> Dihydrokaempferol (R13068)

Pathways
Flavonoid biosynthesis (rn00941)
Degradation of flavonoids (rn00946)
Metabolic pathways (rn01100)
Biosynthesis of secondary metabolites (rn01110)

Orthologs
flavonol synthase [EC:1.14.20.6] (K05278)
flavone/flavonol reductase (K26176)
